Text mining of the figure suggests these Homo sapiens genes: IFNG, CEBPA, PML, CCL4, NFKB1, CCL20, MAP3K8, IL6, EDN1, P2RX4, HLA-J, RIPK2, CCL23, MMP25, CCL2, MARCKS, TNF, HIF1A, HAMP, CD80, ADGRE1, TANK, AN, HSPA5, AHR, TRAF3, HILPDA, HM13, CS, GRB2, MAPK3, SPRED2, BCL2, VHL, CXCL10, NFKBIA, TRAF1, CD44, CDA, CXCL2, SOD2

Caption: Gene networks for differentially expressed genes (DEGs) observed when whole blood was stimulated with soluble leishmanial antigen (SLA) in the presence of anti–interleukin-10 (anti–IL-10). The ingenuity pathway analysis network shows 292 DEGs (of the 454) belong to a single network, with TNF, IFNG, NFKBIA, IL6, and IL1B as the major hub genes in concert with a remarkable chemokine/cytokine storm. All hub genes except CEBPA have increased expression when comparing SLA plus anti–IL-10-stimulated with unstimulated blood. The more intense the shading of symbols the larger the fold change values.
Paper: Anti–Interleukin-10 Unleashes Transcriptional Response to Leishmanial Antigens in Visceral Leishmaniasis Patients. Om Prakash Singh, et al. J Infect Dis. 2021 Feb 1;223(3):517-521. PMC7881328, F2
Pathway figure: Anti–Interleukin-10 Unleashes Transcriptional Response to Leishmanial Antigens in Visceral Leishmaniasis Patients
